The SREBP pathway regulates cellular cholesterol metabolism
The Extending Spectrum of NPC1-Related Human Disorders: From Niemann–Pick C1 Disease to Obesity. Amel Lamri, et al. Endocr Rev. 2018 Apr;39(2):192-220. PMC5888214, F4

The SREBP pathway regulates cellular cholesterol metabolism. (a) In sterol-depleted cells, the relative absence of cholesterol and oxysterols located in the endoplasmic reticulum prevents feedback inhibition of the SREBP pathway by inactivating INSIG (retention protein) and activating SCAP (escort protein). SREBP1 and SREBP2 proteins are transported to the Golgi apparatus for proteolytic processing by proteases. The newly generated mature SREBP1 and SREBP2 are then capable of translocating into the nucleus and serving as transcription factors. They increase expression of genes encoding proteins that regulate cellular cholesterol metabolism (e.g., LDLR, NPC1, HMG-CoA synthase, and HMG-CoA reductase). (b) In sterol-enriched cells, the relative abundance of cholesterol and oxysterols located in the endoplasmic reticulum promotes feedback inhibition of the SREBP pathway by activating INSIG and inactivating SCAP to prevent transport of SREBP1 and SREBP2 to the Golgi apparatus for proteolytic processing. (c) In NPC1-deficient cells, cholesterol accumulates in the late endosomes/lysosomes. Because cholesterol is unable to gain access to the endoplasmic reticulum to activate INSIG and inactivate SCAP, impaired feedback inhibition of the SREBP pathway results in increased cholesterol synthesis and receptor-mediated endocytosis of LDLs although the cell has an abundance of cholesterol. ER, endoplasmic reticulum; HMGCR, HMG-CoA reductase; LDLR, LDL receptor; LE/L, late endosome/lysosome; SCAP, SREBP cleavage-activating protein; SRE, sterol regulatory element.

Text mining of the figure suggests these Homo sapiens genes: HMGCR, SCAP, NPC1, LDLR, INSIG1
